MNXR105453: EC:6.2.1.3

Reaction: (6Z,9Z,12Z)-octadecatrienoyl-CoA (MNXM1104071) + diphosphate (MNXM11) + AMP (MNXM728294) = (9Z,12Z,15Z)-octadecatrienoate (MNXM1108303) + ATP (MNXM3) + CoA (MNXM727276)
Mass and charge balanced.
Compounds:
- (6Z,9Z,12Z)-octadecatrienoyl-CoA (MNXM1104071; chebi:57363), C39H60N7O17P3S, charge -4, SMILES CCCCC/C=C\C/C=C\C/C=C\CCCCC(=O)SCCNC(=O)CCNC(=O)[C@H](O)C(C)(C)COP(=O)([O-])OP(=O)([O-])OC[C@H]1O[C@@H](N2C=NC3=C2N=CN=C3N)[C@H](O)[C@@H]1OP(=O)([O-])[O-]
- diphosphate (MNXM11; chebi:33019), HO7P2, charge -3, SMILES [H]OP(=O)([O-])OP(=O)([O-])[O-]
- AMP (MNXM728294; chebi:456215), C10H12N5O7P, charge -2, SMILES NC1=NC=NC2=C1N=CN2[C@@H]1O[C@H](COP(=O)([O-])[O-])[C@@H](O)[C@H]1O
- (9Z,12Z,15Z)-octadecatrienoate (MNXM1108303; chebi:32387), C18H29O2, charge -1, SMILES CC/C=C\C/C=C\C/C=C\CCCCCCCC(=O)[O-]
- ATP (MNXM3; chebi:30616), C10H12N5O13P3, charge -4, SMILES NC1=NC=NC2=C1N=CN2[C@@H]1O[C@H](COP(=O)([O-])OP(=O)([O-])OP(=O)([O-])[O-])[C@@H](O)[C@H]1O
- CoA (MNXM727276; chebi:57287), C21H32N7O16P3S, charge -4, SMILES CC(C)(COP(=O)([O-])OP(=O)([O-])OC[C@H]1O[C@@H](N2C=NC3=C2N=CN=C3N)[C@H](O)[C@@H]1OP(=O)([O-])[O-])[C@@H](O)C(=O)NCCC(=O)NCCS
EC numbers: 6.2.1.3 (long-chain-fatty-acid--CoA ligase)

The same reaction in each source database:
- BiGG r1259 (EC:6.2.1.3): AMP C10H12N5O7P + Diphosphate + Gamma-linolenoyl-CoA = Coenzyme A + ATP C10H12N5O13P3 + Alpha-Linolenic acid, C18:3, n-3
- VMH r1259: ATP + Coenzyme A + alpha-linolenate => AMP + Diphosphate + gamma-linolenoyl-CoA(4-)
